Data on one enzyme class from the literature (BRENDA) (part 5 of 5)
Reaction: An acetic ester + H2O = an alcohol + acetate

pH range:
- 11 (16% activity, EST1 sample after anion-exchange chromatography, p-nitrophenyl acetate as substrate, 20°C, 4 h); Kluyveromyces marxianus [Monti 2008]
- 3 (no activity below); Aspergillus niger [Schoebel 1980]
- 5 (inactive below, EST1 sample after anion-exchange chromatography, p-nitrophenyl acetate as substrate, 20°C, 4 h); Kluyveromyces marxianus [Monti 2008]
- 5-5.5; Aspergillus oryzae [Tenkanen 1995]
- 6 (85% residual activity, alpha-naphthyl acetate as substrate, more active in acetate buffer than phosphate buffer); Streptomyces sp. [Chungool 2008]
- 6.5-7 (optimum activity, alpha-naphthyl acetate as substrate); Streptomyces sp. [Chungool 2008]
- 7 (no activity above); Trichoderma reesei [Poutanen 1988]
- 7-10 (100% activity, EST1 sample after anion-exchange chromatography, p-nitrophenyl acetate as substrate, 20°C, 4 h); Kluyveromyces marxianus [Monti 2008]
- 7-8.5 (the enzyme retains about 90% and 88% of its maximal activity at pH 7.0 and 8.5, respectively); Lichtheimia corymbifera [Zhou 2014]
- 7-9 (about 35% activity at pH 7.0, 100% activity at pH 8.0, about 60% activity at pH 9.0, almost no activity below pH 6.0 and above pH 10.0); Escherichia coli [Wu 2017]
- 8 (65% residual activity, alpha-naphthyl acetate as substrate); Streptomyces sp. [Chungool 2008]

Temperature optimum:
- 100 °C; Thermotoga maritima [Levisson 2012]
- 22 °C (assay at room temperature); Vitis vinifera [Orasmo 2007]
- 30 °C; Orpinomyces sp. [Blum 1999]
- 30 °C (assay at, substrate geranyl acetate); Cymbopogon martinii [Dubey 2003]
- 35 °C; Aspergillus niger, Lichtheimia corymbifera [Linden 1994, Zhou 2014]
- 37 °C (respiratory virus enzyme); Alphacoronavirus [Lin 2000]
- 39 °C (enteropathogenic virus enzyme); Alphacoronavirus [Lin 2000]
- 40 °C; Aspergillus niger, Lactiplantibacillus plantarum, Escherichia coli [Schoebel 1980, Oterholm 1972, Wu 2017]
- 45 °C; Fibrobacter succinogenes, Eleusine coracana [McDermid 1990, Latha 2007]
- 50 °C; Aspergillus niger, Trichoderma reesei, Aspergillus oryzae, Streptomyces sp. [Kormelink 1993, Poutanen 1988, Altaner 2003, Puchart 2007, Chungool 2008]
- 50 °C (AXE I); Talaromyces purpureogenus [Egana 1996]
- 50-60 °C; Meyerozyma guilliermondii [Basaran 2000]
- 53 °C (optimal performance towards xanthan at 53°C); Thermothelomyces thermophilus [Kool 2014]
- 55 °C; Bacillus pumilus [Degrassi 1998]
- 60 °C; Acinetobacter sp. [Qian 2004]
- 60 °C (AXE II); Talaromyces purpureogenus [Egana 1996]
- 65 °C; Escherichia coli, Talaromyces pinophilus [Farias 2007, Watanabe 2015]
- 70 °C; Streptomyces lividans [Dupont 1996]
- 80 °C (100% relative activity, at 60-70°C 90% relative activity, EST1 sample after anion-exchange chromatography, p-nitrophenyl acetate as substrate, pH 7, 3 min); Kluyveromyces marxianus [Monti 2008]

Temperature range:
- 15-75 °C; Escherichia coli [Farias 2007]
- 30-45 °C (within the temperature range of 30-45°C, the enzyme exhibits more than 95% of optimum activity, whereas at temperatures higher than 45°C, the activity sharply declines); Lichtheimia corymbifera [Zhou 2014]
- 4 °C (no activity below); Rhodotorula mucilaginosa [Lee 1987]
- 40-65 °C; Streptomyces sp. [Chungool 2008]
- 50-55 °C; Thermothelomyces thermophilus [Kool 2014]

pI:
- all isoforms isolated have pI-values between 4.1 and 5.2; Cichorium intybus [Thonar 2006]
- 3 (below, isoelectric focusing); Aspergillus niger [Altaner 2003]
- 3.5-3.6 (calculated from amino acid sequence); Xylaria polymorpha [Nghi 2015]
- 3.6 (isoelectric focusing); Aspergillus oryzae [Puchart 2007]
- 5.9 (theoretical); Trichoderma reesei [Li 2008]
- 6 (purified recombinant enzyme); Trichoderma reesei [Li 2008]
- 6.6 (calculated from amino acid sequence); Populus trichocarpa [Gou 2012]
- 7.6 (isoelectric focusing); Meyerozyma guilliermondii [Basaran 2000]

pH stability:
- 11 (unstable above); Aspergillus niger [Schoebel 1980]
- 3-8; Aspergillus niger [Kormelink 1993]
- 5-9 (stable for 30 min); Streptomyces sp. [Chungool 2008]
- 6-9 (stable); Eleusine coracana [Latha 2007]
- 7-9.5 (the enzyme is quite pH-stable over a broad range of pH 7.0-9.5, exhibiting a sharp decrease in activity below pH 4.5); Lichtheimia corymbifera [Zhou 2014]

Thermal stability:
- 100 °C (the enzyme is not stable at 100°C, resulting in a half-life of less than 5 min); Thermotoga maritima [Levisson 2012]
- 30-40 °C (stable); Eleusine coracana [Latha 2007]
- 35-51 °C (the enzyme maintains more than 80% activity between 35 and 51°C); Escherichia coli [Wu 2017]
- 37 °C (40 min, the transiently expressed respiratory viruses show significantly reduced activity, while the transiently expressed enteropathogenic viruses are stable); Alphacoronavirus [Lin 2000]
- 40 °C (pH 5-6, 24 h stable); Aspergillus oryzae [Tenkanen 1995]
- 40-60 °C (decreasing stability, EST1 sample after anion-exchange chromatography, p-nitrophenyl acetate as substrate, pH 7, 1 h); Kluyveromyces marxianus [Monti 2008]
- 45 °C (the deacetylation activity is quite thermostable in the range of 20-45°C, suffering a sharp decrease above 50?C); Lichtheimia corymbifera [Zhou 2014]
- 50 °C (75% activity, EST1 sample after anion-exchange chromatography, p-nitrophenyl acetate as substrate, pH 7, 1 h); Kluyveromyces marxianus [Monti 2008]
- 55 °C (the wild type enzyme shows a half-life of 40 min at 55°C); Escherichia coli [Kobayashi 2012]
- 60 °C (1 h, 60% residual activity); Acinetobacter sp. [Qian 2004]
- 60 °C (stable for 30 min at temperatures up to 60°C in absence of substrate); Streptomyces sp. [Chungool 2008]
- 60 °C (stable up to); Meyerozyma guilliermondii [Basaran 2000]
- 61 °C (denaturation of Aes mutant V20D, thermal stability analysis at 20-90°C, differential scanning calorimetry and circular dichroism measurements, the irreversible inactivation process is more complex than a two-state transition); Escherichia coli [Del Vecchio 2006]
- 65 °C (t1/2 inactivation is 5 min for the wild-type enzyme, and 30 min for mutant T74A, thermal inactivation first-order kinetics, overview); Escherichia coli [Farias 2007]
- 65 °C (unstable above); Aspergillus niger [Schoebel 1980]
- 68 °C (denaturation of Aes, thermal stability analysis at 20-90°C, differential scanning calorimetry and circular dichroism measurements, the irreversible inactivation process is more complex than a two-state transition); Escherichia coli [Del Vecchio 2006]

Storage:
- 4°C, several months; Nocardia sp. [Eubanks 1974]
- stored at -20°C in 20% glycerol; Streptomyces sp. [Chungool 2008]
- unstable; Bos taurus [Arav 1987]

Oxidation stability:
- stabilization by reducing agents; Bos taurus [Arav 1987]

Organic solvents:
- Acetone (15% (v/v), 48% residual activity, EST1, p-nitrophenyl acetate as substrate); Kluyveromyces marxianus [Monti 2008]
- dimethyl sulfoxide (15% (v/v), 39% residual activity, EST1, p-nitrophenyl acetate as substrate); Kluyveromyces marxianus [Monti 2008]
- dimethylformamide (15% (v/v), 34% residual activity, EST1, p-nitrophenyl acetate as substrate); Kluyveromyces marxianus [Monti 2008]
- Ethanol (15% (v/v), 76% residual activity, EST1, p-nitrophenyl acetate as substrate); Kluyveromyces marxianus [Monti 2008]
- Methanol (15% (v/v), 82% residual activity, EST1, p-nitrophenyl acetate as substrate); Kluyveromyces marxianus [Monti 2008]

Crystal structure:
- hanging drop vapor diffusion method, using 170 mM ammonium sulfate, 28% (w/v) PEG 4000, 5% (v/v) glycerol and 0.5% (w/v) n-octyl-beta-D-glucopyranoside; Talaromyces pinophilus [Watanabe 2015]
- hanging drop vapor diffusion method, using 20% (w/v) PEG-3000, 0.1 M HEPES pH 7.5, 0.2 M NaCl (selenomethionine-substituted enzyme) or nanodrop vapor diffusion method, using 0.2 M calcium acetate hydrate, 20% (w/v) PEG 3350, pH 7.3 at 20°C (native enzyme); Thermotoga maritima [Levisson 2012]
- His-tagged protein, both in the native form and with selenomethionine substitution; Escherichia coli [Gerber 2004]
- molecular dynamic simulations and automated docking with R and S enantiomers of substrate 1,1,1-trifluoro-2-phenyl-but-3-yn-1-yl acetate using structure of wild-type and structural model of double mutant E188W/M193C, S enantiomer fits better in active site of mutant E188W/M193C because subtrates phenyl group points out of it, docking of the preferred R enantiomer by the wild-type with lower free energy than docking of the S enantiomer; Bacillus subtilis [Bartsch 2008]
- purified selenomethionine enzyme, 6-7 mg/ml, pure or complexed with the inhibitor dimethylarsinic acid, crystal growth in 1.8 M ammonium sulfate, 0.1 M NaCl, 0.1 M cacodylate, pH 6.5, for crystallization of native methionine enzyme 1.7 M ammonium sulfate, 0.1 M NaCl, 0.1 M BES, pH 6.4, is used, X-ray structure determination and analysis at 1.3 A and 1.45 A resolution; Rhodococcus sp. [Zhu 2003]
- S10A mutant enzyme complexed with an acetate ion, sitting drop vapor diffusion method, using 0.1 M MES buffer (pH 6.5), 15-20% (v/v) PEGME 550, and 10 mM ZnSO4; Talaromyces pinophilus [Uechi 2016]
- structural modelling using Cn3D 4.1 software and plant strictosidine synthase as model structure, six-bladed beta-propeller structure; Homo sapiens [Ilhan 2008]
- structural superimposition of homology-generated model with Alicyclobacillus acidocaldarius EST2 and Escherichia coli beta-cystathionase MalY revealed nine amino acid consensus sequence putatively involved in protein-protein interactions, amino acids 178-184 are putative core of interaction with MalY and MalT; Escherichia coli [DAmbrosio 2008]
- using 0.2 M ammonium phosphate (pH 4.6), and 20% (w/v) polyethylene glycol 3350; Sinorhizobium meliloti [Oh 2016]

Cloning:
- cDNA of 1248 bp in pGEM-T-easy for sequencing (polymorphic residues at position 65, 282, 374, in middle European population homozygosity for R282 and R347) and subcloning, cDNA coding for residues 45-416 in pDEST15 or residues 58-416 in pGEX-1gammaT (yielding glutathione transferase-tag) for expression in Escherichia coli BL21, cDNA coding for residues 16-416 in pDEST10 for baculovirus-mediated expression in insect cell lines Sf9 and HighFive with N-terminal hexa-His-tag; Homo sapiens [Ilhan 2008]
- expressed in Escherichia coli BL21(DE3) cells; Acetivibrio thermocellus, Cellvibrio japonicus, Talaromyces pinophilus, Pseudomonas putida, Sinorhizobium meliloti [Topakas 2010, Uechi 2016, Millar 2017, Watanabe 2015, Oh 2016]
- expressed in Escherichia coli JM109 cells; Escherichia coli [Kobayashi 2010, Kobayashi 2012]
- expressed in Escherichia coli JM110 cells; Escherichia coli [Wu 2017, Wu 2018]
- expressed in Escherichia coli Rosetta 2(DE3) cells; Thermothelomyces thermophilus [Kool 2014]
- expressed in Escherichia coli strain DL41; Thermotoga maritima [Levisson 2012]
- expressed in Escherichia coli strains BL21(DE3), NiCo21(DE3), ArcticExpress and BL21-Gold(DE3); Trichoderma reesei [Jamrichova 2015]
- expressed in Nicotiana tabacum; Populus trichocarpa [Gou 2012]
- expressed in Pichia pastoris strain X-33; Podospora anserina [Puchart 2015]
- expression in Escherichia coli; Orpinomyces sp. [Blum 1999]
- expression in Escherichia coli DH5 alpha; Trichoderma reesei [Li 2008]
- expression of the N-terminally His-tagged enzyme in Escherichia coli BL21(DE3); Rhodococcus sp. [Zhu 2003]
- from genomic DNA in pT3C to generate expression plasmid pTSP-TAE and transformation of Hypocrea jecorina Rut-C30; Trichoderma reesei [Li 2008]
- gene ybaC, overexpression of wild-type and mutant enzymes; Escherichia coli [Del Vecchio 2006]
- overexpression in Streptomyces lividans IAF10-164; Streptomyces lividans [Dupont 1996]
- overexpression of wild-type and mutant enzymes in strain BL21(DE3); Escherichia coli [Farias 2007]
- respiratory and enteropathogenic coronaviruses, DNA and amino acid sequence determination and analysis, transient and functional expression in COS-7 cells; Alphacoronavirus [Lin 2000]

Purification:
- 8.6fold, to homogeneity; Meyerozyma guilliermondii [Basaran 2000]
- 85% (NH4)2SO4-saturated bacterial protein extract to anion-exchange chromatography on DEAE-650 (S) column (gradient elution with 0-0.15 M NaCl), EST1 elution at 70 mM NaCl, EST2 elution at 90 mM NaCl, addition of (NH4)2SO4 (25% saturation) to EST1 fraction followed by hydrophobic interaction chromatography on phenyl Sepharose column, purification of main esterase activity (EST1) by elution with 10% (NH4)2SO4-saturated buffer, preparative electrophoresis (native); Kluyveromyces marxianus [Monti 2008]
- after over-expression (up to 20fold activity) by liquid column chromatography, monitored by activity measurements, 300 mg recombinant enzyme from 1 litre culture; Trichoderma reesei [Li 2008]
- ammonium sulfate precipitation and DEAE cellulose column chromatography; Escherichia coli [Wu 2017]
- at 4°C, precipitation from culture filtrate by 40-80% (NH4)2SO4 saturation followed by anion-exchange (DEAE column, elution with 0-1 M NaCl gradient), t-butyl hydrophobic (elution with 1.7-0 M (NH4)2SO4 gradient) and hydroxyapatite chromatography (elution with 0.02-0.5 M sodium phosphate buffer, pH 6.8), stored at -20°C after addition of 20% glycerol; Streptomyces sp. [Chungool 2008]
- centrifugation at 4°C, liquid column chromatography; Trichoderma reesei [Li 2008]
- from bacterial extracts by binding to CNBr-activated Sepharose CL6B, 1.5 mg bound protein per ml resin, pH 8.3, 0.1 M sodium hydrogen carbonate, 0.5 M sodium chloride; Escherichia coli [DAmbrosio 2008]
- from bacterial lysate or inclusion bodies by Superose 6 column chromatography in presence of 6-8 M urea for antibody generation, from insect cells by FPLC-based metal affinity chromatography (250 mM imidazole) and anion-exchange chromatography on Q-sepharose column for activity measurements; Homo sapiens [Ilhan 2008]
- from the crude commercial enzyme preparation, 27fold; Aspergillus niger [Altaner 2003]
- His-tagged protein; Escherichia coli [Gerber 2004]
- HiTrap PHE column chromatography, HiTrap Q column chromatography, and Superdex 200 gel filtration; Talaromyces pinophilus [Uechi 2016]
- HiTrap Q column chromatography, HiTrap butyl column chromatography, and Superdex 200 gel filtration; Talaromyces pinophilus [Watanabe 2015]
- IMAC column chromatography; Trichoderma reesei [Jamrichova 2015]
- immobilized metal affinity chromatography; Acetivibrio thermocellus, Cellvibrio japonicus [Topakas 2010]
- immobilized metal-ion affinity chromatography and Superdex 200 gel filtration; Podospora anserina [Puchart 2015]
- isoenzymes Est I and Est II; Marchantia polymorpha [Shimoda 2004]
- native enzyme from 72 h ragi malt 34fold by ammonium sulfate precipitation, anion exchange chromatography, gel filtration, and hydrophobic interaction chromatography, to homogeneity; Eleusine coracana [Latha 2007]
- native enzyme to homogeneity by SDS-PAGE and isoelectric focusing; Aspergillus oryzae [Puchart 2007]
- nickel-chelating resin column chromatography and Superdex 200 gel filtration; Thermotoga maritima [Levisson 2012]
- partial; Acinetobacter sp. [Qian 2004]
- partial, separation of isoenzymes; Cymbopogon martinii [Dubey 2003]
- purification of virus tissue material, nasal swab and from COS-7 cells; Alphacoronavirus [Lin 2000]
- Q-Sepharose column chromatography, phenyl Sepharose column chromatography, ceramic hydroxy-apatite column chromatography, and Resource Q column chromatography; Lichtheimia corymbifera [Zhou 2014]
- recombinant from Escherichia coli as N-terminally His-tagged selenomethionine or methionine enzyme, removal of the His-tag; Rhodococcus sp. [Zhu 2003]
- recombinant wild-type and mutant enzymes from strain BL21(DE3) by anion exchange and hydrophobic interaction chromatography, and gel filtration; Escherichia coli [Farias 2007]
- Sepharose Ni-NTA column chromatography; Pseudomonas putida [Millar 2017]
- single-step purification; Citrus sinensis [Pasta 2004]
- Strep-tactin Superflow Plus column chromatography; Thermothelomyces thermophilus [Kool 2014]
- two enzymes: AXE I and AXE II; Talaromyces purpureogenus [Egana 1996]

Renaturation:
- reversible unfolding of enzyme with both urea and guanidinium-HCl. Unfolding data suggest the presence of two domains which unfold more or less independently; Escherichia coli [Del Vecchio 2004]

Application:
- analysis (development of a heroin biosensor with high sensitivity); Rhodococcus sp. [Zhu 2003]
- industry (cooperative action on birchwood xylan degradation in combination with Streptomyces sp. xylanase and beta xylosidase, production of biofuels utilizing hemicelluloses containing acetyl xylan, 1.16fold to 1.39fold increased sugar release); Streptomyces sp. [Chungool 2008]
- industry (enhancement of sensory quality in alcoholic beverage through higher activity of Saccharomyces cerevisiae EAHase in mixed culture with Pichia anomala low respirating mutant); Wickerhamomyces anomalus [Kurita 2008]
- industry (enhancement of sensory quality in alcoholic beverage through higher activity of Saccharomyces cerevisiae EAHase in mixed culture with Pichia anomala mutant with respiration deficiency); Saccharomyces cerevisiae [Kurita 2008]
- industry (use of the very active biocatalyst EST1 for chiral resolution of 1,2-O-isopropylidene glycol esters); Kluyveromyces marxianus [Monti 2008]
- molecular biology (postulated PON (paraoxonase) family membership due to similarity to primary structure of PON2, plant strictosidine synthase and di-isopropyl fluorophosphatase, its N-terminal single transmembrane domain, a nine-exon gene structure, a six-bladed beta-propeller tertiary structure, and similar metabolic regulation of gene expression); Homo sapiens [Ilhan 2008]
- molecular biology (protein-protein interaction consensus sequence, involved in regulation of both sugar and lipid metabolism, according to interaction partners); Escherichia coli [DAmbrosio 2008]
- paper production (the enzyme can be a potential source for pretreatment of pulps and biobleaching in paper manufacture due to its activity with acetylated xylan leading to complete hydrolysis); Meyerozyma guilliermondii [Basaran 2000]
- synthesis (enzyme is useful for the commercial geraniol production from palmarosa oil); Cymbopogon martinii [Dubey 2003]

Enzyme: EC 3.1.1.6: acetylesterase.
Names used:
- the enzyme belongs to the carbohydrate esterase family 1; Aspergillus oryzae [Puchart 2007]
- 6-O-deacetylase; Acetivibrio thermocellus, Cellvibrio japonicus [Topakas 2010]
- ACE; Acetivibrio thermocellus, Cellvibrio japonicus, Trichoderma reesei [Topakas 2010, Biely 2014]
- AcE1; Sinorhizobium meliloti [Oh 2018]
- acetate ester-hydrolysing esterase; Wickerhamomyces anomalus [Kurita 2008]
- acetate ester-hydrolysing esterase (ethyl acetate- and isoamyl acetate-hydrolysing esterase activities); Saccharomyces cerevisiae [Kurita 2008]
- acetic acid esterase; Eleusine coracana [Latha 2007]
- Acetyl esterase; Aspergillus niger, Meyerozyma guilliermondii, Trichoderma reesei, Escherichia coli, Streptomyces sp., Acetivibrio thermocellus, Cellvibrio japonicus, Salmonella enterica serovar Typhi Vi phage IV, Salmonella enterica serovar Typhi Vi phage V, Salmonella enterica serovar Typhi Vi phage VI, Salmonella enterica serovar Typhi Vi phage VII, Salmonella enterica serovar Typhi Vi phage I, Salmonella enterica serovar Typhi Vi phage III, Pseudomonas sp., Thermothelomyces thermophilus, Lichtheimia corymbifera, Thermotoga maritima [Altaner 2003, Basaran 2000, Li 2008, DAmbrosio 2008, Chungool 2008, Topakas 2010, Pickard 2010, Kobayashi 2010, Biely 2014, Ju 2012, Kobayashi 2012, Kool 2014, Zhou 2014, Levisson 2012, Wu 2017, Wu 2018]
- acetyl xylan esterase; Thermothelomyces thermophilus [Kool 2014]
- acetyl-esterase; Escherichia coli [Farias 2007, Del Vecchio 2006]
- acetylesterase CE16; Trichoderma reesei [Jamrichova 2015]
- AE; Aspergillus niger, Alphacoronavirus [Altaner 2003, Lin 2000]
- AE206; Talaromyces pinophilus [Uechi 2016, Watanabe 2015]
- Aes; Escherichia coli [Gerber 2004, Farias 2007, Del Vecchio 2006, DAmbrosio 2008]
- Aes1; Trichoderma reesei [Li 2008, Jamrichova 2015]
- Aes1 (encoded by gene aes1, contains GDSY lipase motif); Trichoderma reesei [Li 2008]
- alpha/beta-acetylesterase; Vitis vinifera [Orasmo 2007]
- Axe3; Thermothelomyces thermophilus [Kool 2014]
- BS2; Bacillus subtilis [Bartsch 2008]
- C20orf3; Homo sapiens [Ilhan 2008]
- carbohydrate acetylesterase; Sinorhizobium meliloti [Oh 2018, Oh 2016]
- carbohydrate esterase; Talaromyces pinophilus [Watanabe 2015]
- carbohydrate esterase (new family, less than 30% identity to carbohydrate esterases of known families); Trichoderma reesei [Li 2008]
- CE16; Trichoderma reesei [Biely 2014]
- CE16 acetyl esterase; Podospora anserina [Puchart 2015]
- CE16A; Podospora anserina [Puchart 2015]
- CE2; Acetivibrio thermocellus [Topakas 2010]
- CE2A (isozyme); Cellvibrio japonicus [Topakas 2010]
- CE2B (isozyme); Cellvibrio japonicus [Topakas 2010]
- CE2C (isozyme); Cellvibrio japonicus [Topakas 2010]
- EST-4; Vitis vinifera [Orasmo 2007]
- Est1; Kluyveromyces marxianus, Escherichia coli [Monti 2008, Kobayashi 2012]
- EST2; Kluyveromyces marxianus [Monti 2008]
- Est24; Sinorhizobium meliloti [Oh 2016]
- ESTK; Pseudomonas putida [Millar 2017]
- GAE; Cymbopogon martinii [Dubey 2003]
- geranyl acetate cleaving esterase; Cymbopogon martinii [Dubey 2003]
- haemagglutinin-esterase; Alphacoronavirus [Lin 2000]
- HE; Alphacoronavirus [Lin 2000]
- HerE; Rhodococcus sp. [Zhu 2003]
- non-specific acetyl esterase; Aspergillus oryzae [Puchart 2007]
- PAE1; Populus trichocarpa [Gou 2012]
- PAE1 (isoform); Arabidopsis thaliana [Philippe 2017]
- PAE11 (isoform); Arabidopsis thaliana [Philippe 2017]
- PAE2 (isoform); Arabidopsis thaliana [Philippe 2017]
- PAE3 (isoform); Arabidopsis thaliana [Philippe 2017]
- PAE4 (isoform); Arabidopsis thaliana [Philippe 2017]
- PAE5 (isoform); Arabidopsis thaliana [Philippe 2017]
- PAE6 (isoform); Arabidopsis thaliana [Philippe 2017]
- PAE7 (isoform); Arabidopsis thaliana [Philippe 2017]
- PAE8 (isoform); Arabidopsis thaliana [Philippe 2017]
- PAE9 (isoform); Arabidopsis thaliana [Philippe 2017]
- pectin acetylesterase; Populus trichocarpa, Arabidopsis thaliana [Gou 2012, Philippe 2017]
- ragi acetic acid esterase; Eleusine coracana [Latha 2007]
- TM0077; Thermotoga maritima [Levisson 2012]
- ybaC; Escherichia coli [Wu 2017, Wu 2018]

References:
[Egana 1996] Egana, L.; Gutierrez, R.; Caputo, V.; Peirano, A.; Steiner, J.; Eyzaguirre, J. Purification and characterization of two acetyl xylan esterases from Penicillium purpurogenum (1996), Biotechnol. Appl. Biochem., 24, 33-39.
[Kormelink 1993] Kormelink, F.J.M.; Lefebvre, B.; Strozyk, F.; Voragen, A.G.J. Purification and characterization of an acetyl xylan esterase from Aspergillus niger (1993), J. Biotechnol., 27, 267-282.
[Degrassi 1998] Degrassi, G.; Okeke, B.C.; Bruschi, C.V.; Venturi, V. Purification and characterization of an acetyl xylan esterase from Bacillus pumilus (1998), Appl. Environ. Microbiol., 64, 789-792.
[McDermid 1990] McDermid, K.P.; Forsberg, C.W.; MacKenzie, C.R. Purification and properties of an acetylxylan esterase from Fibrobacter succinogenes S85 (1990), Appl. Environ. Microbiol., 56, 3805-3810.
[Lee 1987] Lee, H.; To, R.J.B.; Latta, R.K.; Biely, P.; Schneider, H. Some properties of extracellular acetylxylan esterase produced by the yeast Rhodotorula mucilaginosa (1987), Appl. Environ. Microbiol., 53, 2831-2834.
[Poutanen 1988] Poutanen, K.; Sundberg, M. An acetyl esterase of Trichoderma reesei and its role in the hydrolysis of acetyl xylans (1988), Appl. Microbiol. Biotechnol., 28, 419-424.
[Arav 1987] Arav, R.; Rimon, S. Purification and characterization of acetyl esterase from bull testes (1987), Biochim. Biophys. Acta, 916, 313-320.
[Schoebel 1980] Schoebel, B.; Pollmann, W. Isolierung und Charakterisierung einer Acetylester-Hydrolase aus Aspergillus niger (1980), Z. Naturforsch. C, 35, 696-698.
[Eubanks 1974] Eubanks, E.F.; Forney, F.W.; Larson, A.D. Purification and characterization of the nocardial acetylesterase involved in 2-butanone degradation (1974), J. Bacteriol., 120, 1133-1143.
[Oterholm 1972] Oterholm, A.; Witter, L.D.; Ordal, Z.J. Purification and properties of an acetyl ester hydrolase (acetylesterase) from Lactobacillus plantarum (1972), J. Dairy Sci., 55, 8-13.
[Dupont 1996] Dupont, C.; Daigneault, N.; Shareck, F.; Morosoli, R.; Kluepfel, D. Purification and characterization of an acetyl xylan esterase produced by Streptomyces lividans (1996), Biochem. J., 319, 881-886.
[Tenkanen 1995] Tenkanen, M.; Thornton, J.; Viikari, L. An acetylglucomannan esterase of Aspergillus oryzae; purification, characterization and role in the hydrolysis of O-acetyl-galactoglucomannan (1995), J. Biotechnol., 42, 197-206.
[Blum 1999] Blum, D.L.; Li, X.L.; Chen, H.; Ljungdahl, L.G. Characterization of an acetyl xylan esterase from the anaerobic fungus Orpinomyces sp. strain PC-2 (1999), Appl. Environ. Microbiol., 65, 3990-3995.
[Linden 1994] Linden, J.; Samara, M.; Decker, S.; Johnson, E.; Boyer, M.; Pecs, M.; Adney, W.; Himmel, M. Purification and characterization of an acetyl esterase from Aspergillus niger (1994), Appl. Biochem. Biotechnol., 45, 383-393.
[Altaner 2003] Altaner, C.; Saake, B.; Puls, J. Specificity of an Aspergillus niger esterase deacetylating cellulose acetate (2003), Cellulose, 10, 85-95.
[Zhu 2003] Zhu, X.; Larsen, N.A.; Basran, A.; Bruce, N.C.; Wilson, I.A. Observation of an arsenic adduct in an acetyl esterase crystal structure (2003), J. Biol. Chem., 278, 2008-2014.
[Lin 2000] Lin, X.Q.; Chouljenko, V.N.; Kousoulas, K.G.; Storz, J. Temperature-sensitive acetylesterase activity of haemagglutinin-esterase specified by respiratory bovine coronaviruses (2000), J. Med. Microbiol., 49, 1119-1127.
[Basaran 2000] Basaran, P.; Hang, Y.D. Purification and characterization of acetyl esterase from Candida guilliermondii (2000), Lett. Appl. Microbiol., 30, 167-171.
[Dubey 2003] Dubey, V.S.; Bhalla, R.; Luthra, R. An esterase is involved in geraniol production during palmarosa inflorescence development (2003), Phytochemistry, 63, 257-264.
[Gerber 2004] Gerber, K.; Schiefner, A.; Seige, P.; Diederichs, K.; Boos, W.; Welte, W. Crystallization and preliminary x-ray analysis of Aes, an acetyl-esterase from Escherichia coli (2004), Acta Crystallogr. Sect. D, D60, 531-533.
[Pasta 2004] Pasta, P.; Verga, R.; Zambianchi, F.; Daminati, M. Acetyl esterase from Mediterranean oranges: Partial purification, immobilization and biotransformations (2004), Biocatal. Biotransform., 22, 221-224.
[Del Vecchio 2004] Del Vecchio, P.; Graziano, G.; Granata, V.; Farias, T.; Barone, G.; Mandrich, L.; Rossi, M.; Manco, G. Denaturant-induced unfolding of the acetyl-esterase from Escherichia coli (2004), Biochemistry, 43, 14637-14643.
[Thonar 2006] Thonar, C.; Liners, F.; Van Cutsem, P. Polymorphism and modulation of cell wall esterase enzyme activities in the chicory root during the growing season (2006), J. Exp. Bot., 57, 81-89.
[Qian 2004] Qian, J.H.; Xu, J.H. Catalytic performance of a highly enantioselective (R)-ester hydrolase from a new isolate Acinetobacter sp. CGMCC 0789 (2004), J. Mol. Catal. B, 27, 227-232.
[Shimoda 2004] Shimoda, K.; Kubota, N.; Hirata, T.; Kawano, T. Asymmetric transformation of enol acetates with esterases from Marchantia polymorpha (2004), J. Mol. Catal. B, 29, 123-127.
[Orasmo 2007] Orasmo, G.R.; Oliveira-Collet, S.A.; Lapenta, A.S.; de Fatima P. S. Machado, M. Biochemical and genetic polymorphisms for carboxylesterase and acetylesterase in grape clones of Vitis vinifera L. (Vitaceae) cultivars (2007), Biochem. Genet., 45, 663-670.
[Latha 2007] Latha, G.M.; Muralikrishna, G. Purification and partial characterization of acetic acid esterase from malted finger millet (Eleusine coracana, Indaf-15) (2007), J. Agric. Food Chem., 55, 895-902.
[Puchart 2007] Puchart, V.; Vrsanska, M.; Mastihubova, M.; Topakas, E.; Vafiadi, C.; Faulds, C.B.; Tenkanen, M.; Christakopoulos, P.; Biely, P. Substrate and positional specificity of feruloyl esterases for monoferuloylated and monoacetylated 4-nitrophenyl glycosides (2007), J. Biotechnol., 127, 235-243.
[Farias 2007] Farias, T.; Mandrich, L.; Rossi, M.; Manco, G. Biochemical and thermostability features of acetyl esterase Aes from Escherichia coli (2007), Protein Pept. Lett., 14, 165-169.
[Del Vecchio 2006] Del Vecchio, P.; Graziano, G.; Barone, G.; Mandrich, L.; Rossi, M.; Manco, G. Temperature-induced denaturation of Aes acetyl-esterase from Escherichia coli (2006), Thermochim. Acta, 441, 144-149.
[Bartsch 2008] Bartsch, S.; Kourist, R.; Bornscheuer, U.T. Complete inversion of enantioselectivity towards acetylated tertiary alcohols by a double mutant of a Bacillus subtilis esterase (2008), Angew. Chem. Int. Ed. Engl., 47, 1508-1511.
[Li 2008] Li, X.L.; Skory, C.D.; Cotta, M.A.; Puchart, V.; Biely, P. Novel family of carbohydrate esterases, based on identification of the Hypocrea jecorina acetyl esterase gene (2008), Appl. Environ. Microbiol., 74, 7482-7489.
[Ilhan 2008] Ilhan, A.; Gartner, W.; Nabokikh, A.; Daneva, T.; Majdic, O.; Cohen, G.; Boehmig, G.A.; Base, W.; Hoerl, W.H.; Wagner, L. Localization and characterization of the novel protein encoded by C20orf3 (2008), Biochem. J., 414, 485-495.
[Kurita 2008] Kurita, O. Increase of acetate ester-hydrolyzing esterase activity in mixed cultures of Saccharomyces cerevisiae and Pichia anomala (2008), J. Appl. Microbiol., 104, 1051-1058.
[Monti 2008] Monti, D.; Ferrandi, E.E.; Righi, M.; Romano, D.; Molinari, F. Purification and characterization of the enantioselective esterase from Kluyveromyces marxianus CBS 1553 (2008), J. Biotechnol., 133, 65-72.
[DAmbrosio 2008] DAmbrosio, C.; Mandrich, L.; Rossi, M.; Scaloni, A.; Manco, G. A proteomic approach to study Escherichia coli. Acetyl esterase interactors unveil a sequence motif involved in protein-protein interaction (2008), Protein Pept. Lett., 15, 333-340.
[Chungool 2008] Chungool, W.; Thongkam, W.; Raweesri, P.; Thamchaipenet, A.; Pinphanichakarn, P. Production, purification, and characterization of acetyl esterase from Streptomyces sp. PC22 and its action in cooperation with xylanolytic enzymes on xylan degradation (2008), World J. Microbiol. Biotechnol., 24, 549-556.
[Topakas 2010] Topakas, E.; Kyriakopoulos, S.; Biely, P.; Hirsch, J.; Vafiadi, C.; Christakopoulos, P. Carbohydrate esterases of family 2 are 6-O-deacetylases (2010), FEBS Lett., 584, 543-548.
[Pickard 2010] Pickard, D.; Toribio, A.L.; Petty, N.K.; van Tonder, A.; Yu, L.; Goulding, D.; Barrell, B.; Rance, R.; Harris, D.; Wetter, M.; Wain, J.; Choudhary, J.; Thomson, N.; Dougan, G. A conserved acetyl esterase domain targets diverse bacteriophages to the Vi capsular receptor of Salmonella enterica serovar Typhi (2010), J. Bacteriol., 192, 5746-5754.
[Kobayashi 2010] Kobayashi, R.; Hirano, N.; Kanaya, S.; Saito, I.; Haruki, M. Enhancement of the enzymatic activity of Escherichia coli acetyl esterase by random mutagenesis (2010), J. Mol. Catal. B, 67, 155-161.
[Biely 2014] Biely, P.; Cziszarova, M.; Agger, J.W.; Li, X.L.; Puchart, V.; Vrsanska, M.; Eijsink, V.G.; Westereng, B. Trichoderma reesei CE16 acetyl esterase and its role in enzymatic degradation of acetylated hemicellulose (2014), Biochim. Biophys. Acta, 1840, 516-525.
[Ju 2012] Ju, X.; Yu, H.; Pan, J.; Xu, J. Improved production of Pseudomonas sp. ECU1011 acetyl esterase by medium design and fed-batch fermentation (2012), Bioprocess Biosyst. Eng., 35, 323-331.
[Kobayashi 2012] Kobayashi, R.; Hirano, N.; Kanaya, S.; Haruki, M. Enhancement of the enzymatic activity of Escherichia coli acetyl esterase by a double mutation obtained by random mutagenesis (2012), Biosci. Biotechnol. Biochem., 76, 2082-2088.
[Kool 2014] Kool, M.M.; Schols, H.A.; Wagenknecht, M.; Hinz, S.W.; Moerschbacher, B.M.; Gruppen, H. Characterization of an acetyl esterase from Myceliophthora thermophila C1 able to deacetylate xanthan (2014), Carbohydr. Polym., 111, 222-229.
[Gou 2012] Gou, J.Y.; Miller, L.M.; Hou, G.; Yu, X.H.; Chen, X.Y.; Liu, C.J. Acetylesterase-mediated deacetylation of pectin impairs cell elongation, pollen germination, and plant reproduction (2012), Plant Cell, 24, 50-65.
[Zhou 2014] Zhou, W.; Liu, X.; Ye, L.; Feng, M.; Zhou, P.; Shi, X. The biotransformation of astragalosides by a novel acetyl esterase from Absidia corymbifera AS2 (2014), Process Biochem., 49, 1464-1471.
[Levisson 2012] Levisson, M.; Han, G.W.; Deller, M.C.; Xu, Q.; Biely, P.; Hendriks, S.; Ten Eyck, L.F.; Flensburg, C.; Roversi, P.; Miller, M.D.; McMullan, D.; von Delft, F.; Kreusch, A.; Deacon, A.M.; van der Oost, J.; Lesley, S.A.; Elsliger, M.A.; Kengen, S.W.; Wilson, I.A. Functional and structural characterization of a thermostable acetyl esterase from Thermotoga maritima (2012), Proteins, 80, 1545-1559.
[Puchart 2015] Puchart, V.; Berrin, J.G.; Haon, M.; Biely, P. A unique CE16 acetyl esterase from Podospora anserina active on polymeric xylan (2015), Appl. Microbiol. Biotechnol., 99, 10515-10526 .
[Uechi 2016] Uechi, K.; Kamachi, S.; Akita, H.; Mine, S.; Watanabe, M. Crystal structure of an acetyl esterase complexed with acetate ion provides insights into the catalytic mechanism (2016), Biochem. Biophys. Res. Commun., 477, 383-387 .
[Millar 2017] Millar, R.; Rahmanpour, R.; Yuan, E.W.J.; White, C.; Bugg, T.D.H. Esterase EstK from Pseudomonas putida mt-2 An enantioselective acetylesterase with activity for deacetylation of xylan and poly(vinylacetate) (2017), Biotechnol. Appl. Biochem., 64, 803-809 .
[Philippe 2017] Philippe, F.; Pelloux, J.; Rayon, C. Plant pectin acetylesterase structure and function new insights from bioinformatic analysis (2017), BMC Genomics, 18, 456 .
[Oh 2018] Oh, C.; Ryu, B.; Yoo, W.; Nguyen, D.; Kim, T.; Ha, S.; Doohun Kim, T.; Kim, K. Identification and crystallographic analysis of a new carbohydrate acetylesterase (SmAcE1) from Sinorhizobium meliloti (2018), Crystals, 8, 12 .
[Watanabe 2015] Watanabe, M.; Fukada, H.; Inoue, H.; Ishikawa, K. Crystal structure of an acetylesterase from Talaromyces cellulolyticus and the importance of a disulfide bond near the active site (2015), FEBS Lett., 589, 1200-1206 .
[Oh 2016] Oh, C.; Ryu, B.H.; An, D.R.; Nguyen, D.D.; Yoo, W.; Kim, T.; Ngo, T.D.; Kim, H.S.; Kim, K.K.; Kim, T.D. Structural and biochemical characterization of an octameric carbohydrate acetylesterase from Sinorhizobium meliloti (2016), FEBS Lett., 590, 1242-1252 .
[Nghi 2015] Nghi, D.; Ullrich, R.; Moritz, F.; Huong, L.; Giap, V.; Chi, D.; Hofrichter, M.; Liers, C. The ascomycete Xylaria polymorpha produces an acetyl esterase that solubilises beech wood material to release water-soluble lignin fragments (2015), J. Korean Soc. Appl. Biol. Chem., 58, 415-421 .
[Jamrichova 2015] Jamrichova, D.; Godany, A.; Urbanikova, L. Optimization of expression conditions of the acetylesterase CE16 from Hypocrea jecorina encoded by a synthetic gene and expressed in Escherichia coli cells (2015), Nova Biotechnol. Chim., 14, 201-211 .
[Wu 2017] Wu, Z.; Chen, J.; Zhang, Z.; Ma, L.; Xu, T.; Yu, H.; Zhang, Q.; Chen, Y. Development of Escherichia coli strain with enhanced enzymatic activity of acetyl esterase using a strategy of tandem repetitive promoters (2017), Waste Biomass Valor., 8, 2339-2348 .
[Wu 2018] Wu, Z.; Chen, J.; Zhang, Z.; Ma, L.; Xu, T.; Yu, H.; Zhang, Q.; Chen, Y. Overexpression of Escherichia coli acetyl esterase using a strategy of multi-copy promoters (2018), Waste Biomass Valor., 9, 561-570 .